# NHE-3 (solute carrier family 9 member A3)

Organism: Oryctolagus cuniculus
Source: PhosphoSitePlus regulatory sites

Modified sites with a known effect (6):
- S515 phosphorylation: NFDRRFLsKLLMRQS | function: activity, induced; molecular association, regulation; intracellular localization | protein binding: Ezrin (induced) | PMID 24398676
- S526 phosphorylation: MRQSAQKsRDRILNV | function: activity, induced; molecular association, regulation; intracellular localization; phosphorylation | protein binding: Ezrin (induced) | note: stimulates Akt to phosphorylate S515 | PMID 24398676
- S554 phosphorylation: TEGERRGsLAFIRSP | function: intracellular localization; activity, inhibited | note: decreased surface expression of NHE3, phosphorylation of this site with other 2 sites are together necessary for activity inhibition | PMID 25480791
- S607 phosphorylation: SLEQRRRsVRDAEDV | function: intracellular localization; activity, inhibited | note: decreased surface expression of NHE3, phosphorylation of this site with other 2 sites are together necessary for activity inhibition | PMID 25480791
- S663 phosphorylation: TMRKRLEsFKSAKLG | function: activity, induced; intracellular localization; activity, inhibited | note: decreased surface expression of NHE3, phosphorylation of this site with other 2 sites are together necessary for activity inhibition; Dexamthasone increases NHE-3 on the membrane surface in wild-type but not in S663A mutant. ; dexamethasone stimulates activity | PMID 15888551; 25480791
- S719 phosphorylation: KERELELsDPEEAPD | function: activity, induced; molecular association, regulation; intracellular localization; activity, inhibited | protein binding: SNX27 (induced) | PMID 18614797; 28495796

Protein type: Membrane protein, integral; Membrane protein, multi-pass; Transporter; Transporter, SLC family
UniProt: P26432
